Pathway figure: UPR activation mediates beta-cell survival
Paper: The Endoplasmic Reticulum and Calcium Homeostasis in Pancreatic Beta Cells. Irina X Zhang, et al. Endocrinology. 2020 Feb;161(2):bqz028. PMC7028010, F1
Candidate Homo sapiens genes, from OCR of the figure and alias matching: EIF2A, ATF6, XBP1, TXNIP, ATF4, STAT3

Caption: UPR activation mediates beta-cell survival. BiP is sequestered by binding to ER-stress inducing unfolded/misfolded protein in the ER lumen, leading to its dissociation from PERK, IRE1α, and ATF6, which are ER membrane-localized stress transducers. Activated PERK phosphorylates eIF2α, which inhibits global protein translation and activates ATF4. ATF4 mediates the transcription of genes that encode chaperones, oxidoreductases, ERAD, and autophagy. IRE1α cleaves Xbp1 mRNA, and spliced Xbp1 (sXbp1) mRNA in turn mediates gene transcription of chaperones, lipid synthesis, ERAD, and autophagy. In addition, sXbp1 promotes proinsulin folding through various PDI family genes. When ATF6 is released from BiP, it translocates to the Golgi complex, where ATF6 is cleaved to generate ATF6f. ATF6f activates the transcription of genes encoding protein chaperones and ERAD. ATF6f also triggers beta-cell proliferation. When mild or tolerable levels of UPR are activated in beta cells, the UPR transducers PERK, IRE1α, and ATF6 mediate the transcription of genes for chaperones, ERAD components, and autophagy in an attempt to restore ER homeostasis. UPR activation also triggers mRNA decay and attenuates global gene translation to reduce the workload on the ER. Finally, the induction of AKT1 and reduction of TXNIP serve to inhibit cell death. Elements of the UPR pathway are essential to maintaining beta-cell homeostasis under normal conditions, due to the high secretory workload placed on the beta-cell.
